Kinetic measurements of one enzymatic reaction
Homo sapiens: (3R)-hydroxyacyl-CoA dehydrogenase (EC 1.1.1.n12).
  - forward direction; pH 10.2, 30 °C; concentration(NAD+) 0.0002 M, Vmax 0.0002 mol s^-1 g^-1, Km((R)-3-Hydroxyoctanoyl-CoA) 1e-05 M
  - forward direction; pH 10.2, 30 °C; Vmax 0.0005 mol s^-1 g^-1, concentration(NAD+) 0.0002 M, Km((R)-3-Hydroxyoctanoyl-CoA) 1e-05 M
  - forward direction; pH 10.2, 30 °C; Km(NAD+) 1.3e-05 M, concentration((R)-3-Hydroxyoctanoyl-CoA) 2e-05 M, Vmax 0.0001283 mol s^-1 g^-1
  - forward direction; pH 10.2, 30 °C; Km(NAD+) 1.2e-05 M, concentration((R)-3-Hydroxyoctanoyl-CoA) 2e-05 M, Vmax 0.0002833 mol s^-1 g^-1
  - reverse direction; pH 7.5, 30 °C; Km(3-Oxooctanoyl-CoA) 2.7e-06 M, Vmax 0.0001467 mol s^-1 g^-1, concentration(NADH) 0.0001 M
  - reverse direction; pH 7.5, 30 °C; Vmax 0.0003667 mol s^-1 g^-1, concentration(NADH) 0.0001 M, Km(3-Oxooctanoyl-CoA) 2.7e-06 M
  - reverse direction; pH 7.5, 30 °C; Km(NADH) 5.4e-06 M, Vmax 0.000155 mol s^-1 g^-1, concentration(3-Oxooctanoyl-CoA) 2e-05 M
  - reverse direction; pH 7.5, 30 °C; Vmax 0.0004333 mol s^-1 g^-1, concentration(3-Oxooctanoyl-CoA) 2e-05 M, Km(NADH) 3.8e-06 M
Also curated for: Homo sapiens EC 1.1.1.n12 (3R)-hydroxyacyl-CoA dehydrogenase (PMID 9089413).

Reaction: NAD+ + (R)-3-Hydroxyoctanoyl-CoA <-> NADH + H+ + 3-Oxooctanoyl-CoA (SABIO-RK)
MetaNetX Reaction: MNXR118593
Rhea Reaction: 40193 40192 40191 40194
MetaCyc Reaction: RXN-14275